enabled by mcm10 Drer
Organism: Danio rerio
Type: Gene Ontology causal activity model

Activities:
1. activity of mcm10 [mutant phenotype: PMID 37437546]
   is causally upstream of or within endothelial to hematopoietic transition [mutant phenotype: PMID 37437546]

Gene products: mcm10